Reaction: Thiobenzamide S-oxide + NADPH + H+ + Oxygen <=> Thiobenzamide S,S-dioxide + NADP+ + H2O
KEGG reaction R07837

Equation:
Thiobenzamide S-oxide + NADPH + H+ + Oxygen <=> Thiobenzamide S,S-dioxide + NADP+ + H2O

Compounds:
H2O (C00001, H2O)
NADPH (C00005, C21H30N7O17P3)
NADP+ (C00006, C21H29N7O17P3)
Oxygen (C00007, O2)
H+ (C00080, H)
Thiobenzamide S-oxide (C16283, C7H7NOS)
Thiobenzamide S,S-dioxide (C16285, C7H7NO2S)

Substrate-product pairs:
NADPH / NADP+ (RC00001)
Thiobenzamide S-oxide / Thiobenzamide S,S-dioxide (RC03121)

Pathways:
Aminobenzoate degradation (map00627)
Microbial metabolism in diverse environments (map01120)

Enzymes:
(EC 1.14.13.-)

Orthologs:
monooxygenase (ethA, K10215)

Comment:
monooxygenase: EthA
